Uptake reactions (Amino acids) in an organism that the file does not name
Subsystem of OptFlux repository model iWV1314, a genome-scale metabolic model of an organism that the file does not name. It holds 20 reactions.

Boundary reactions, extracellular, closed by default: L-asparagine_C4H8N2O3; L-arginine_C6H14N4O2; L-cysteine_C3H7NO2S; L-aspartate_C4H7NO4; L-glutamine_C5H10N2O3; L-glutamate_C5H9NO4; L-histidine_C6H9N3O2; glycine_C2H5NO2; L-isoleucine_C6H13NO2; L-leucine_C6H13NO2; L-lysine_C6H14N2O2; L-serine_C3H7NO3; L-proline_C5H9NO2; L-phenylalanine_C9H11NO2; L-methionine_C5H11NO2S; L-valine_C5H11NO2; L-tyrosine_C9H11NO3; L-tryptophan_C11H12N2O2; L-threonine_C4H9NO3; L-alanine_C3H7NO2.